Candidate Homo sapiens genes, from OCR of the figure and alias matching: TLR1, TLR6, TLR2, TIRAP, TLR4, IRF3, IRF7, TRIM25
Candidate Mus musculus genes, from OCR of the figure and alias matching: Tlr1, Tlr6, tip, Tlr2, Tirap, Tlr3, Irf3, Irf7, Ifna, Trim25

Caption: 14‐3‐3 proteins regulate innate immunity. RIG‐I and MDA5 recognize both short dsRNA and long dsRNA viruses, respectively, and are then transferred to the mitochondria to interact with MAVS, induce IRF3, IRF7 and NF‐κB activation, promoting the production of IFN and various inflammatory factors. 14‐3‐3ε plays a crucial role in the transfer of RIG‐I to mitochondrial MAVS and is a partner of RIG‐I interaction and promotes the translocation complex containing RIG‐I, 14‐3‐3ε and TRIM25 formation (the dotted circle indicated in the figure). 14‐3‐3ε interacts with RIG‐I and TRIM25, and stabilizes the interaction between the RIG‐I and TRIM25 proteins. 14‐3‐3η promotes the transport of MAD5 from the cytoplasm to the mitochondrial membrane through interaction with MDA5, thereby enhancing and boosting the MAD5‐mediated antiviral response. However, the interaction between the ZIKV NS3 protein and 14‐3‐3ε hinders the transduction of RIG‐I, while interaction with 14‐3‐3η hinders the transduction of MDA5, further inhibiting innate immunity and promoting its own virus replication. In addition, the interaction of the EBV‐encoded homologue, BPLF1 and 14‐3‐3 proteins promotes the formation of the translocation complex and inhibits RIG‐I ubiquitination to block the innate immune response. Toll‐like receptors (TLRs) are activated after recognizing PAMPs, recruiting the proximal cytoplasmic Toll/IL‐1 receptor (TIR) domain‐containing adaptor proteins. Both lipoproteins and LPS are recognized on the cell surface by a heterodimer of TLR1/6 and TLR2, and TLR4, respectively. Ligand stimulation recruits MyD88 and TIRAP to TLRs, a complex of IRAKs and TRAF6 is subsequently formed, and results in NF‐κB activation. LPS induces TLR4 translocation to the endosome together with TRAM. TLR3 recognizes dsRNA in the endosomes. TLR3 and TLR4 activate TRIF‐dependent signalling, which activates NF‐kB and IRF3/7 resulting in the induction of proinflammatory cytokine genes and type I IFNs. In addition, 14‐3‐3θ can inhibit TLR2‐mediated activation of NF‐κB, but promote the activation of TLR4‐dependent transcription factors. 14‐3‐3ζ promotes the multimerization of TICAM‐1 (also known as TRIF) to form the TIC signalosome and regulate the TLR3‐TICAM‐1 signalling pathway
Paper: The role of 14‐3‐3 proteins in cell signalling pathways and virus infection. Jiaqi Liu, et al. J Cell Mol Med. 2021 May;25(9):4173-4182. PMC8093981, F2
Pathway figure: 14‐3‐3 proteins in cell signalling pathways and virus infection
